C4a-C8x:O4a+*-*+N4y:N1b-N5x; N1b-N4y:*-C8x:C1y+C8y-C1y+C8y; N1b-N5x:*-*:C4a+C8y-C8x+C8y
KEGG reaction class RC00294 (atom-type changes at the reaction centre, the different atoms and the matched atoms)

## Substrate-product pairs
GTP / Formamidopyrimidine nucleoside triphosphate
DNA adenine / DNA 4,6-diamino-5-formamidopyrimidine
DNA containing guanine / DNA 2,6-diamino-5-formamido-3,4-dihydro-4-oxopyrimidine

## Reactions
GTP + H2O <=> Formamidopyrimidine nucleoside triphosphate (R00428)
DNA 4,6-diamino-5-formamidopyrimidine <=> DNA adenine + H2O (R02960)
DNA 2,6-diamino-5-formamido-3,4-dihydro-4-oxopyrimidine <=> DNA containing guanine + H2O (R08403)

## Pathways
Folate biosynthesis (rn00790)
Metabolic pathways (rn01100)

## Orthologs
GTP cyclohydrolase IA [EC:3.5.4.16] (K01495)
GTP cyclohydrolase IB [EC:3.5.4.16] (K09007)
GTP cyclohydrolase I [EC:3.5.4.16] (K22391)
